Compound: Korupensamine A
KEGG compound C12338

Properties:
  Formula: C23H25NO4
  Exact mass: 379.1784
  Mol weight: 379.45

Classification:
  Phytochemical compounds > Alkaloids > Alkaloids derived by amination reactions > Acetate derived alkaloids

Cross-references:
  CAS: 158182-18-4
  PubChem: 582728
  KNApSAcK: C00025315
  NIKKAJI: J613.272C
